Oligosaccharide catabolic process (Mouse)
Organism: Mus musculus
Type: Gene Ontology causal activity model
Sourced from: gomodel:R-HSA-8853383

Activities:
1. alpha-mannosidase activity, enabled by Man2c1 [PMID 16904268]
   occurs in: cytosol [PMID 16904268]
   output: glucosamine oligosaccharide [PMID 16904268]
   part of: oligosaccharide catabolic process (part of glycoprotein catabolic process) [PMID 16904268]
2. alpha-mannosidase activity, enabled by Man2b1 [PMID 9305783]
   glucosamine oligosaccharide => alpha-D-Man-(1->3)-[alpha-D-Man-(1->6)]-beta-D-Man-(1->4)-beta-D-GlcNAc
   occurs in: lysosomal lumen (part of lysosome) [PMID 9305783]
   part of: oligosaccharide catabolic process (part of glycoprotein catabolic process) [PMID 9305783]
3. mannan endo-1,6-alpha-mannosidase activity, enabled by Man2b2 [PMID 16115860]
   alpha-D-Man-(1->3)-[alpha-D-Man-(1->6)]-beta-D-Man-(1->4)-beta-D-GlcNAc => beta-D-Manp-(1->4)-beta-D-GlcpNAc
   occurs in: lysosomal lumen (part of lysosome) [PMID 16115860]
   part of: oligosaccharide catabolic process (part of glycoprotein catabolic process) [PMID 16115860, PMID 29773673]
4. beta-mannosidase activity, enabled by Manba [PMID 33441424, PMID 3447593]
   input: beta-D-Manp-(1->4)-beta-D-GlcpNAc
   occurs in: lysosomal lumen (part of lysosome) [PMID 29773673]
   part of: oligosaccharide catabolic process (part of glycoprotein catabolic process) [PMID 3447593]
5. transporter activity
   input: glucosamine oligosaccharide
   occurs in: lysosomal membrane (part of lysosome)
6. glucosamine oligosaccharide
   output: transporter activity

Gene products: Man2b1, Man2b2, Man2c1, Manba